NXF1
Organism: Homo sapiens
Identifier: Q9UBU9
Protein name: Nuclear RNA export factor 1

Regulation collected from pathway and interaction resources:
- NUP214 (Nuclear pore complex protein Nup214) activates NXF1 [HINT, HPRD, IntAct, Lit-BM-17, SPIKE, Wang; PMID 10228171, 10668806, 11073998, 11551912, 18596238, 20123736, 31375530, 33961781, 16713569]
- NUP153 (Nuclear pore complex protein Nup153) activates NXF1 [HINT, HPRD, IntAct, SPIKE, Wang; PMID 10668806, 11073998, 18596238, 20123736, 26496610, 31375530, 16713569]
- NUP98 (Nuclear pore complex protein Nup98-Nup96) activates NXF1 [HINT, HPRD, IntAct, SPIKE, Wang; PMID 10668806, 11073998, 11551912, 16314397, 22334672, 31375530, 16713569]
- RANBP2 (E3 SUMO-protein ligase RanBP2) activates NXF1 [HINT, Wang; PMID 16314397, 18596238, 20123736, 31375530]
- SRSF7 (Serine/arginine-rich splicing factor 7) activates NXF1 [HINT, HPRD, IntAct, SIGNOR, SPIKE; PMID 15184380, 17036044, 18364396, 17145710]
- SRSF3 (Serine/arginine-rich splicing factor 3) activates NXF1 [HPRD, SIGNOR, SPIKE; PMID 17036044, 18364396]
- KASH5+SPAG4+SUN1+SUN2+SUN3+SUN5+SYNE1+SYNE2+SYNE3+SYNE4 complex activates NXF1 [SIGNOR; PMID 28831067]
- RAE1 (mRNA export factor RAE1) activates NXF1 [HPRD, SPIKE, Wang; PMID 10668806]
- SUN1 (SUN domain-containing protein 1) activates NXF1 [SIGNOR; PMID 28831067]
- Signalling regulators without a cited paper, each activates NXF1: AAAS, NUP155, NUP188, NUP205, NUP210, NUP35, NUP42, NUP43, NUP50, NUP85, NUP88, NUP93, POM121, SEH1L, TPR [Wang]; DDX19B+GLE1+NDC1+NUP107+NUP133+NUP155+NUP160+NUP188+NUP205+NUP210+NUP214+NUP35+NUP37+NUP43+NUP54+NUP58+NUP62+NUP85+NUP88+NUP93+POM121+RANBP2+SEH1L [KEGG-MEDICUS]
- MYC (Myc proto-oncogene protein) regulates transcription of NXF1 [HTRIdb; PMID 18414489]
- Binding partners, no direction known: ALYREF [HINT, IntAct, SPIKE, Wang; PMID 11546874, 19165146, 23299939, 16713569]; DHX9 [HINT, HPRD, IntAct, SPIKE; PMID 10924507, 18596238, 20123736, 16713569]; GFAP [HuRI, IntAct; PMID 25416956, 31515488, 32296183]; HNRNPUL1 [HPRD, SPIKE; PMID 10668806]; MAGOH [HPRD, SPIKE, Wang; PMID 11707413, 16713569]; NUP62 [HINT, HPRD, HuRI, IntAct, SPIKE; PMID 10668806, 11073998, 16314397, 18596238, 23477864, 31375530, 25416956, 32296183]; NXF5 [HPRD, SPIKE; PMID 11566096, 16713569]; NXT1 [BioGRID, HINT, HPRD, IntAct, Lit-BM-17, SPIKE; PMID 11256625, 11583626, 16314397, 17978099, 23299939, 25628361, 31263181, 33961781, 11073998, 16189514, 25416956, 16713569]; NXT2 [HINT, HPRD, SPIKE; PMID 33961781, 35271311, 11073998, 16713569]; RBM8A [HINT, Wang; PMID 11546874, 11707413]; SRRM1 [SPIKE, Wang; PMID 16713569]; SRSF1 [HINT, HPRD, IntAct, Lit-BM-17, SPIKE; PMID 15184380, 18596238, 34133714, 21988832, 15210956, 17145710]; THRAP3 [HINT, IntAct; PMID 18596238, 20123736]; TIFA [HuRI, IntAct; PMID 25416956, 32296183]; TNPO1 [HINT, HPRD, SPIKE; PMID 10668806, 17936704, 21965294, 16713569]; TNPO2 [HPRD, SPIKE; PMID 12384575, 16713569]; U2AF1 [HPRD, Lit-BM-17, SPIKE; PMID 11724776, 16713569]; UBQLN4 [HPRD, SPIKE; PMID 16713569]; UPF3A [HINT, HPRD, SPIKE; PMID 11546873, 11546874, 16713569]; UPF3B [HINT, Wang; PMID 11546873, 11546874]

Intercellular roles and location: intracellular